Pathway figure: Biochemical pathways of lysophosphatidic acid synthesis and degradation
Paper: Production of extracellular lysophosphatidic acid in the regulation of adipocyte functions and liver fibrosis. Fang Yang, et al. World J Gastroenterol. 2018 Sep 28;24(36):4132-4151. PMC6158478, Figure 2
Possible Homo sapiens genes, matched automatically to the figure's text: LPA, LPAR2, MAG, PLD2

Caption: Biochemical pathways of lysophosphatidic acid synthesis and degradation. LPA can be produced extracellularly and intracellularly as signaling mediators and membrane components, respectively. There are five major pathways for LPA production, (1) the lysophospholipids-ATX (LPLs-ATX) pathway, (2) the phosphatidic acid - phospholipase A1 or A2 (PA-PLA1/PLA2) pathway, (3) the de novo glycerophosphate acyltransferase (GPAT) synthesis pathway, (4) the monoacylglycerol kinase (MAGK) pathway, and (5) the oxidative modification of low-density lipoprotein (LDL) pathway. In the upper right corner of the figure, there are catalytically active isoforms (ATXα, ATXβ, ATXγ, ATXδ and ATXε), which are expressed in different tissues. PLs: Phospholipids; PLA1/PLA2: Phospholipase A1/2; LPLs: Lysophospholipids; ATX: Autotaxin; ATXα-δ: Protein structure scheme of the domains of ATX; LPA: Lysophosphatidic acid; DAG: Diacylglycerol; DGK: Diacylglycerol kinase; PLD1/2: Phospholipase D1/2; PA: Phosphatidic acid; AGPAT: Acylglycerophosphate acyltransferase; MAG: Monoacylglycerol; MAGK: Monoacylglycerol kinase; LPP: Lipid phosphate phosphatase; G3P: Glycerol-3-phosphate; lyso PL: Lysophospholipase; GPAT: Glycerophosphate acyltransferase; LDL: Low-density lipoprotein; i: Intramembrane domain; SMB: N-terminal somatomedin B-like domains; L1: L1 linker region; PDF: Phosphodiesterase domain; L2: L2 linker region; NUC: C-terminal nuclease-like domain; LPA1-6: Lysophosphatidic acid receptor 1-6.
